Reaction: Toluene <-> 4-Cresol (SABIO-RK)
Pathways: Degradation of aromatic compounds; Metabolic pathways; Microbial metabolism in diverse environments; Toluene degradation
KEGG Reaction: R05666